Proposed mechanism for the activation of the NRF2-mediated oxidative stress pathway in response to PFESA-BP2 exposure at all tested concentrations [49]
Dose-Dependent PFESA-BP2 Exposure Increases Risk of Liver Toxicity and Hepatocellular Carcinoma. Grace Kostecki, et al. Curr Issues Mol Biol. 2025 Feb;47(2). PMC11854358, F4

The proposed mechanism for the activation of the NRF2-mediated oxidative stress pathway in response to PFESA-BP2 exposure at all tested concentrations [49]. The interaction of PFESA-BP2 molecules with membrane-bound NADPH oxidase might have increased reactive oxygen species (ROS) production. The elevation in ROS levels might have activated NRF2-mediated oxidative stress, resulting in the overexpression of NQO1 (as indicated in green). This response facilitates the neutralization of ROS and oxidative damage repair
